# LldR regulon

Organism: Comamonas testosteroni KF-1
Source: RegPrecise 3
Regulator type: Transcription factor
Regulation mode: repressor
Size: 3 genes in 1 operons
Method: comparative genomics reconstruction; positions are relative to the first gene's start codon

Regulated operons:
- lldP-lldR-lldD. Sites: AATTGGTATTACCAATT at -259 (score 6.1); TATTGGTAATACCAATT at -162 (score 5.4). Genes: lldP (CtesDRAFT_4930): L-lactate permease; lldR (CtesDRAFT_4929): Lactate-responsive regulator LldR in Enterobacteria, GntR family; lldD (CtesDRAFT_4928): L-lactate dehydrogenase (EC 1.1.2.3).

Biological process: Lactate utilization
Effector: L-lactate
Regulator family: GntR/Others
Regulator locus tag: CtesDRAFT_4929
Regulog: LldR - Comamonadaceae
